Automatic matches of the figure's words to Homo sapiens gene names (unchecked): CCND1, CCNE2, BCL2, ZEB1, SIRT1, EGFR, GDNF, PDGFRA, GFRA1, CDK1, CDK4, NOTCH1, CDK6, HMGB1, CDC25C, PTEN, BAX

Caption: miR-34 family has suppressor effects on cancer invasion, proliferation, and metastasis by regulating molecular pathway. It also increase apoptosis in cancer cell
Paper: The role of miR-16 and miR-34a family in the regulation of cancers: A review. Zahra Sadeghi, et al. Heliyon. 2025 Feb 28;11(4). PMC11889592, F3
Pathway figure: miR-34 family has suppressor effects on cancer invasion, proliferation, and metastasis by regulating molecular pathway
